Benzo(a)pyrene
Carassius auratus, Comparative Toxicogenomics Database, MeSH D001564

Benzo(a)pyrene results in increased expression of mRNA:
- AHR2 (PMID 22425873)
- CYP1A (PMID 18655176)

Benzo(a)pyrene results in decreased expression of mRNA:
- CYP19A1B (PMID 26825522)

Benzo(a)pyrene results in increased expression of protein:
- CYP1A (PMID 26825522)

Interactions in context:
- Estradiol affects the reaction [Benzo(a)pyrene results in increased expression of AHR2 mRNA] (PMID 22425873)
- Estradiol inhibits the reaction [Benzo(a)pyrene results in increased expression of CYP1A mRNA] (PMID 22425873)
- Benzo(a)pyrene affects the reaction [Estradiol results in increased expression of ESR1 mRNA] (PMID 22425873)
- Benzo(a)pyrene inhibits the reaction [Estradiol results in increased expression of ESR1 mRNA] (PMID 26825522)
- Benzo(a)pyrene affects the reaction [Estradiol affects the expression of ESR2 mRNA] (PMID 22425873)
- Benzo(a)pyrene inhibits the reaction [Estradiol results in increased expression of VTG1 mRNA] (PMID 26825522)
- Benzo(a)pyrene inhibits the reaction [Estradiol results in increased expression of VTG1 protein] (PMID 26825522)

Effects on cell and tissue processes:
- Benzo(a)pyrene inhibits the reaction [Estradiol results in increased response to estradiol], in Liver (PMID 26825522)
- Benzo(a)pyrene results in decreased response to estradiol, in Liver (PMID 26825522)
